Complex: MPL-THPO complex
Species: Homo sapiens
Database: CORUM
Description: Thrombopoietin (THPO; TPO), a cytokine for hematopoietic stem cell (HSC) maintenance, binds to the homodimeric MPL receptor to induce MPL signaling.
Functions: cytokine-mediated signaling pathway; thrombopoietin-mediated signaling pathway; hematopoietic stem cell homeostasis; regulation of hemopoiesis
Drugs: The small molecules eltrombopag (SB497115), avatrombopag, lusutrombopag, and the peptibody romiplostim (AMG-531) are THPO analogs that have emerged as key therapies for chronic immune thrombocytopenia (ITP) and severe aplastic anemia (PMID: 37633268). By binding to the thrombopoietin receptor (MPL) the agents stimulate the production of thrombocytes (PMID: 23480339; 35622056; 19436840).
Cell line: HEK293S GnTI- cells
Purification: electron microscopy
Reference: PMID 37633268

Subunits (2):
- MPL (MPL proto-oncogene, thrombopoietin receptor): Thrombopoietin receptor; 2 copies
- THPO (thrombopoietin): Thrombopoietin
